source.raw (SBML model, repository sybila/biodivine-boolean-models)


Species
- Insulin: levels 0-1. Insulin is an input node marked with an auto-regulation.
- GF: levels 0-1. GF is an input node marked with an auto-regulation.
- Senescence: levels 0-1
- G1_S: levels 0-1
- MAPK: levels 0-1
- p16: levels 0-1
- MDM2: levels 0-1
- p53: levels 0-1
- p21: levels 0-1
- AKT: levels 0-1
- mTORC1_S6K1: levels 0-1
- ATP: levels 0-1
- IRS_PIK3CA: levels 0-1
- AMPK: levels 0-1
- PTEN: levels 0-1
- TSC: levels 0-1
- MYC: levels 0-1
- CDK2: levels 0-1
- pRB: levels 0-1
- E2F1: levels 0-1
- PRC: levels 0-1
- Metabolism: levels 0-1
- PP2A: levels 0-1
- FOXO: levels 0-1
- PP1C: levels 0-1
- Therapy: levels 0-1. Therapy is an input node marked with an auto-regulation.

Logical rules
- Insulin: level 1 if Insulin = 1; otherwise 0
   inputs: Insulin (activates)
- GF: level 1 if GF = 1; otherwise 0
   inputs: GF (activates)
- Senescence: level 1 if p16 = 0 and p21 = 1 and mTORC1_S6K1 = 1 or p16 = 1; otherwise 0
   inputs: p16 (activates), p21 (activates), mTORC1_S6K1 (activates)
- G1_S: level 1 if p21 = 0 and CDK2 = 1 and E2F1 = 1 and Metabolism = 1; otherwise 0
   inputs: p21 (inhibits), CDK2 (activates), E2F1 (activates), Metabolism (activates)
- MAPK: level 1 if GF = 1 and PP2A = 0; otherwise 0
   inputs: GF (activates), PP2A (inhibits)
- p16: level 1 if MAPK = 1 and p53 = 0 and E2F1 = 0 and PRC = 0; otherwise 0
   inputs: MAPK (activates), p53 (inhibits), E2F1 (inhibits), PRC (inhibits)
- MDM2: level 1 if p16 = 0 and p53 = 0 and AKT = 1 and mTORC1_S6K1 = 0 and MYC = 0 and E2F1 = 0 or p16 = 0 and p53 = 1 and mTORC1_S6K1 = 0 and MYC = 0 and E2F1 = 0 or p16 = 1 and mTORC1_S6K1 = 0 and MYC = 0 and E2F1 = 0; otherwise 0
   inputs: p16 (activates), p53 (activates), AKT (activates), mTORC1_S6K1 (inhibits), MYC (inhibits), E2F1 (inhibits)
- p53: level 1 if MDM2 = 0; otherwise 0
   inputs: MDM2 (inhibits)
- p21: level 1 if p53 = 0 and AKT = 0 and MYC = 0 and FOXO = 1 or p53 = 1 and AKT = 0 and MYC = 0; otherwise 0
   inputs: p53 (activates), AKT (inhibits), MYC (inhibits), FOXO (activates)
- AKT: level 1 if IRS_PIK3CA = 0 and PTEN = 0 and CDK2 = 1 and PP2A = 0 or IRS_PIK3CA = 1 and PTEN = 0 and PP2A = 0; otherwise 0
   inputs: IRS_PIK3CA (activates), PTEN (inhibits), CDK2 (activates), PP2A (inhibits)
- mTORC1_S6K1: level 1 if AMPK = 0 and TSC = 0; otherwise 0
   inputs: AMPK (inhibits), TSC (inhibits)
- ATP: level 1 if Metabolism = 1; otherwise 0
   inputs: Metabolism (activates)
- IRS_PIK3CA: level 1 if Insulin = 1 and mTORC1_S6K1 = 0; otherwise 0
   inputs: Insulin (activates), mTORC1_S6K1 (inhibits)
- AMPK: level 1 if p53 = 1 and ATP = 0; otherwise 0
   inputs: p53 (activates), ATP (inhibits)
- PTEN: level 1 if p53 = 1 and AKT = 0; otherwise 0
   inputs: p53 (activates), AKT (inhibits)
- TSC: level 1 if MAPK = 0 and AKT = 0 and AMPK = 1; otherwise 0
   inputs: MAPK (inhibits), AKT (inhibits), AMPK (activates)
- MYC: level 1 if MAPK = 1 and p53 = 0 and mTORC1_S6K1 = 1 and E2F1 = 1; otherwise 0
   inputs: MAPK (activates), p53 (inhibits), mTORC1_S6K1 (activates), E2F1 (activates)
- CDK2: level 1 if p21 = 0 and mTORC1_S6K1 = 1 and MYC = 0 and E2F1 = 1 or p21 = 0 and mTORC1_S6K1 = 1 and MYC = 1; otherwise 0
   inputs: p21 (inhibits), mTORC1_S6K1 (activates), MYC (activates), E2F1 (activates)
- pRB: level 1 if CDK2 = 0; otherwise 0
   inputs: CDK2 (inhibits)
- E2F1: level 1 if GF = 0 and MYC = 1 and pRB = 0 and E2F1 = 1 or GF = 1 and pRB = 0 and E2F1 = 1; otherwise 0
   inputs: GF (activates), MYC (activates), pRB (inhibits), E2F1 (activates)
- PRC: level 1 if AKT = 0 and MYC = 1; otherwise 0
   inputs: AKT (inhibits), MYC (activates)
- Metabolism: level 1 if MAPK = 0 and AKT = 0 and mTORC1_S6K1 = 1 and PP1C = 1 or MAPK = 0 and AKT = 1 and mTORC1_S6K1 = 1 or MAPK = 1 and AKT = 0 and PP1C = 1 or MAPK = 1 and AKT = 1; otherwise 0
   inputs: MAPK (activates), AKT (activates), mTORC1_S6K1 (activates), PP1C (activates)
- PP2A: level 1 if mTORC1_S6K1 = 0; otherwise 0
   inputs: mTORC1_S6K1 (inhibits)
- FOXO: level 1 if MAPK = 0 and p16 = 0 and AKT = 0 and AMPK = 0 and Metabolism = 1 or MAPK = 0 and p16 = 0 and AKT = 0 and AMPK = 1 or MAPK = 0 and p16 = 1 and AKT = 0; otherwise 0
   inputs: MAPK (inhibits), p16 (activates), AKT (inhibits), AMPK (activates), Metabolism (activates)
- PP1C: level 1 if MAPK = 0 and AKT = 1 or MAPK = 1; otherwise 0
   inputs: MAPK (activates), AKT (activates)
- Therapy: level 1 if Therapy = 1; otherwise 0
   inputs: Therapy (activates)